Text mining of the figure suggests these Homo sapiens genes: TSC2, TSC1, RHEB, PRR5, DEPTOR, MTOR, RICTOR, EIF4E
Text mining of the figure suggests these Mus musculus genes: Tsc2, Tsc1, Rheb, Prr5, Deptor, Mtor, Rictor, Eif4e

Caption: Regulation of muscle protein synthesis. Simplified schematic of the integrating role of mTOR in controlling diverse cellular signals, such as hormones, nutrients, and stress, regulating protein synthesis. The mTORC1 consisting of mTOR, raptor (regulatory associated protein of mTOR), GβL (also known as mLST8), PRAS40, and DEPTOR stimulates translation initiation and protein synthesis by increasing phosphorylation of both 4E-BP1 (eIF4E BP-1) and S6K1 (ribosomal protein S6K1). In contrast, mTORC2, consisting of mTOR, rictor (rapamycin-insensitive companion of mTOR), GβL, DEPTOR, mSIN1 (mammalian stress-activated protein kinase-interacting protein), and PRR5 (proline-rich protein 5), seems to have minimal impact on muscle protein synthesis. The phosphorylation of 4E-BP1 decreases the inactive 4E-BP1 00B7 eIF4E complex and increases the eIF4E 00B7 eIF4G complex, thereby enhancing cap-dependent translation. Activation of S6K1 phosphorylates a host of proteins, which can differentially regulate protein synthesis. Growth factors, such as insulin and IGF-1 (insulinlike growth factor 1), signal through binding to their cognate receptors and regulate mTORC1 via a PI3K-Akt–dependent pathway. Akt destabilizes the TSC1/TSC2 protein-protein complex, thereby activating mTOR via the small GTPase Rheb (Ras homolog enriched in brain). In addition, nutrients, such as the branched-chain amino acid leucine, increase translation via a mechanism affecting mTOR probably distal to or at the level of Rheb and possibly mediated by the family of Rag G-proteins or Vps34 (vacuolar protein sorting 34). The cellular energy status (i.e., AMP/ATP ratio) is transduced by LKB1 modulation of AMPK (52032-AMP activated protein kinase) activity.
Paper: SEPSIS-INDUCED ALTERATIONS IN PROTEIN-PROTEIN INTERACTIONS WITHIN mTOR COMPLEX 1 AND THE MODULATING EFFECT OF LEUCINE ON MUSCLE PROTEIN SYNTHESIS. Abid A. Kazi, et al. Shock. ;35(2):117-125. PMC2995824, F1
Pathway figure: Regulation of muscle protein synthesis
